UBE2T: pathway-derived functional interactions
Reactome functional interaction network. Organism: Homo sapiens.

- UBE2T acts on [activation, same complex, shared input] FANCD2, FANCI.
- UBE2T acts on [catalysis, same complex, shared input] RPS27A, UBA52, UBB, UBC.
- UBE2T is acted on by [activation, same complex, shared input] ATR, ATRIP, CENPS, FAAP24, FANCM, RPA1, RPA2.
- UBE2T is acted on by [activation] CHEK1, HUS1, RAD1, RAD17, RAD9A, RFC2, RFC3, RFC4, RFC5, TOPBP1.
- UBE2T is acted on by [expression control] E2F1.
- UBE2T is functionally linked, without direction, to [same complex, shared input] BLM, CENPX, FAAP100, FAAP20, FANCA, FANCB, FANCC, FANCE, FANCF, FANCG, FANCL, RMI1, RPA3, TOP3A.
- UBE2T is functionally linked, without direction, to [same complex] HES1.
- UBE2T is functionally linked, without direction, to [shared input] UBA1.